Sfpq (MGI:MGI:1918764)
GO-CAM causal activity model. Organism: Mus musculus.

Annotated activities:
- Sfpq acts causally upstream of or within double-strand break repair via homologous recombination [PMID 20813759]
- Sfpq acts causally upstream of or within positive regulation of sister chromatid cohesion [PMID 20813759]
- Sfpq acts causally upstream of or within chromosome organization [PMID 20813759]
- Sfpq acts causally upstream of or within DNA damage response [PMID 20813759]
- Sfpq acts causally upstream of or within regulation of cell cycle [PMID 20813759]
- Sfpq has protein binding; input Rbfox3 [PMID 21177649]
- Sfpq has protein binding; input Rara [PMID 18495661]
- Sfpq has protein binding; input Rad51d [PMID 20813759]
- Sfpq has protein binding; input En1 [PMID 23863478]
- Sfpq has protein binding; input Rabl2; occurs in testis [PMID 23055941]
Other statements:
- Sfpq (located in paraspeckles) [PMID 21444682]